Relations of Homo sapiens GBP4 in Comparative Toxicogenomics Database, through Pathway Commons
Pathway Commons computed the links between genes from records about chemicals. Many just mean that two genes share a chemical or a treatment in the cited papers.

GBP4 has its expression controlled by IFNA1 [PMID 20370541]; IFNA13 [PMID 20370541]; TGFB1 [PMID 30165855].
GBP4 has its state changed by CXCL8 [PMID 25435355, 28238931]; HSPA1A [PMID 25435355, 31730894].
GBP4 is affected by (-)-demecolcine [PMID 23649840]; (-)-epigallocatechin 3-gallate [PMID 22079256]; 17beta-estradiol [PMID 30165855]; 2,3,7,8-tetrachlorodibenzodioxine [PMID 22298810, 26377647]; CGP 52608 [PMID 28238834]; Copper [PMID 24690739]; N-Nitrosopyrrolidine [PMID 32234424]; S-(1,2-dichlorovinyl)-L-cysteine [PMID 35811015]; aflatoxin B1 [PMID 27153756]; all-trans-retinoic acid [PMID 23830798, 33167477]; benzo[a]pyrene [PMID 25435355, 27901495]; benzoates [PMID 29472718]; bisphenol A [PMID 31601247]; cytarabine [PMID 21198554]; disulfiram [PMID 24690739]; doxorubicin [PMID 29803840]; ethylparaben [PMID 37690743]; fulvestrant [PMID 31601247]; lipopolysaccharide [PMID 35811015]; methyl methanesulfonate [PMID 23649840]; nickel atom [PMID 23195993, 24768652, 25583101]; nickel sulfate [PMID 22714537]; paracetamol [PMID 21420995, 26690555, 29067470, 33387578]; perfluorooctanoic acid [PMID 37738295]; potassium chromate [PMID 22079256].
GBP4 is affected by progesterone [PMID 20864642]; sodium arsenite [PMID 17350061, 22714537, 28589171, 34032870, 37682722]; valproic acid [PMID 29154799]; zidovudine [PMID 20370541]; zoledronic acid [PMID 24714768].
GBP4 is in a complex with RORA.